homoglutathione biosynthesis

Source: MetaCyc pathway diagram

Identifier: PWY-6840

Processes:
1. ATP + cys + glu => γ-L-glutamyl-L-cysteine + phosphate + ADP + H+
   catalysed by: glutamate--cysteine ligase (Glutamate--cysteine ligase catalytic subunit, Glutamate--cysteine ligase regulatory subunit) (inhibited by buthionine sulfoximine, glutathione, cystamine); EgtA (inhibited by buthionine sulfoximine); gamma-glutamylcysteine synthetase; At4g23100 [chloroplast] (needs or is activated by cystamine [chloroplast]) (inhibited by glutathione [chloroplast], buthionine sulfoximine [chloroplast]); GshA (needs or is activated by Mg2+) (inhibited by glutathione, buthionine sulfoximine); glutamate--cysteine ligase (glutamate--cysteine ligase regulatory subunit, glutamate--cysteine ligase catalytic subunit) (inhibited by glutathione)
2. ATP + γ-L-glutamyl-L-cysteine + β-alanine => phosphate + ADP + homoglutathione + H+
   catalysed by: homoglutathione synthetase
